FKBP6: pathway-derived functional interactions
Reactome functional interaction network. Organism: Homo sapiens.

- FKBP6 acts on [activation] ASZ1, DDX4, MAEL, MOV10L1, PIWIL2, PIWIL4, TDRD1, TDRD12, TDRD9, TDRKH.
- FKBP6 is functionally linked, without direction, to [same complex, shared input] DIDO1, HSPA2, RAD21, REC8, SMC1A, SMC1B, SMC3, STAG1, STAG2, STAG3, SYCE1, SYCE2, SYCE3, SYCP1, SYCP2, SYCP3, TEX12, UBE2I.
- FKBP6 is functionally linked, without direction, to [same complex] HSP90AA1.